Reaction: ATP + L-Pyrrolysine <-> Diphosphate + L-Pyrrolysine-AMP (SABIO-RK)

Methanosarcina barkeri: pyrrolysine---tRNAPyl ligase (EC 6.1.1.26), pylS (Q6WRH6). Source: Direct charging of tRNA(CUA) with pyrrolysine in vitro and in vivo (PMID 15329732).
  - ATP + L-Pyrrolysine => Diphosphate + L-Pyrrolysine-AMP; cofactor Mg2+; recombinant; pH 7.2, 37 °C; Km(ATP) 2e-06 M, concentration(Mg2+) 0.01 M, Vmax 2e-06 mol s^-1 g^-1, kcat 0.1 s^-1, concentration(ATP) 0 to 0.002 M, Km(L-Pyrrolysine) 5.3e-05 M, concentration(Diphosphate) 0.002 M, concentration(L-Pyrrolysine) 0 to 0.0001 M, concentration(unknown compound) 3e-07 to 1e-06 M